N1a-N2b:*-C0:C1b-C1b
KEGG reaction class RC03624 (atom-type changes at the reaction centre, the different atoms and the matched atoms)

Substrate-product pairs
  Benzyl isothiocyanate / Benzylamine

Reactions
  Benzyl isothiocyanate + H2O <=> Benzylamine + Carbonyl sulfide (R13783)

Pathways
  Glucosinolate metabolism (rn00966)
  Biosynthesis of secondary metabolites (rn01110)

Orthologs
  isothiocyanate hydrolase (K29249)
